Biosynthesis of momilactone B in Oryza sativa Japonica Group

Organism: Oryza sativa Japonica Group (NCBI taxon 39947)
Biosynthetic class: terpene
Locus: AP008210.2, positions 5310457-5479082
Annotation: completeness unknown, quality questionable.

Compounds
- momilactone B: C20H26O3, 314.1882 Da; SMILES O[C@]12C[C@@H](CO2)C3C([C@H](O4)CC5C3CC[C@@](C)(C=C)C5)[C@@]1(C)C4=O; structure evidence: NMR [doi:10.1038/s41589-020-00669-3]; database ids pubchem:162644

Genes, in cluster order
- Os04g0178300 (BAF14085.1; 767 aa, + strand). predicted role: biosynthetic; domains Terpene_synth, Terpene_synth_C
- Os04g0178400 (BAF14086.1; 502 aa, - strand). predicted role: biosynthetic, additional; domains p450
- Os04g0179100 (BAF14087.1; 274 aa, - strand). predicted role: biosynthetic, additional; domain order PKS_KR
- Os04g0179200 (BAF14088.1; 274 aa, - strand). predicted role: biosynthetic, additional; domain order PKS_KR
- Os04g0179700 (BAF14089.1; 842 aa, - strand). predicted role: biosynthetic; domains Terpene_synth, Terpene_synth_C
- Os04g0180300 (BAF14090.1; 106 aa, - strand)
- Os04g0180400 (BAF14091.1; 507 aa, + strand). predicted role: biosynthetic, additional; domains p450

References: PMID 17872948, doi:10.1038/s41589-020-00669-3